A compound

## Properties
Formula: C10H18N2O8
Exact mass: 294.1063
Mol weight: 294.2585

The compound described above: N-Glycosyl-L-asparagine
KEGG compound C03411

## Cross-references
PubChem: 6240
ChEBI: 7292
NIKKAJI: J979.879J
